# TMSB4X
Organism: Homo sapiens

Complexes listed under this subunit:
TMSB4X x2 [PDB; PDB:4pl7]
Tmsb4x-Lims1-Ilk complex: LIMS4 x2, LIMS1, TMSB4X, ILK [Compleat; PMID 15565145]